A KEGG ortholog group

Reactions catalysed
(R,R)-Tartaric acid <=> Oxaloacetate + H2O (R00339)

Pathways
Glyoxylate and dicarboxylate metabolism (map00630)
Metabolic pathways (map01100)

Functional classification
Enzymes > 4. Lyases > 4.2  Carbon-oxygen lyases > 4.2.1  Hydro-lyases > 4.2.1.32  L(+)-tartrate dehydratase

The ortholog described above: L(+)-tartrate dehydratase beta subunit
KEGG ortholog K03780
Symbol: ttdB
EC: 4.2.1.32

Genes in model organisms
Escherichia coli K-12 MG1655: ttdB

Cross-references
COG: COG1838
GO: 0008730

References
Reaney SK et al. Identification of the L-tartrate dehydratase genes (ttdA and ttdB) of Escherichia coli and evolutionary relationship with the class I fumarase genes. J Gen Microbiol 139:1523-30 (1993) PMID:8371115
